Reaction catalysed:
- cyclohexane-1-carbonyl-CoA + NADP(+) = cyclohex-1-ene-1-carbonyl-CoA + NADPH + H(+)
Rhea reactions: cyclohexane-1-carbonyl-CoA + NADP(+) = cyclohex-1-ene-1-carbonyl-CoA + NADPH + H(+) (RHEA:59988); (4R,5R)-4,5-dihydroxycyclohex-2-ene-1-carbonyl-CoA + NADP(+) = (3R,4R)-3,4-dihydroxycyclohexa-1,5-diene-1-carbonyl-CoA + NADPH + H(+) (RHEA:61576); (3S)-3-hydroxycyclohexane-1-carbonyl-CoA + NADP(+) = (5S)-5-hydroxycyclohex-1-ene-1-carbonyl-CoA + NADPH + H(+) (RHEA:61580)
Pathways recorded on its proteins:
- Antibiotic biosynthesis (1)

Swiss-Prot proteins (1 in 1 organisms):
- Streptomyces collinus: chcA (P95727)

This is EC 1.3.1.120, cyclohexane-1-carbonyl-CoA reductase (NADP(+)).
Other names: 1-cyclohexenylcarbonyl-CoA reductase
Class: Oxidoreductases (EC 1.-.-.-) > Acting on the CH-CH group of donors (EC 1.3.-.-) > With NAD(+) or NADP(+) as acceptor (EC 1.3.1.-)
Comments:
- The enzyme, characterized from the bacterium Streptomyces collinus, is involved in a pathway that transforms shikimate to cyclohexane-1-carbonyl-CoA by a series of dehydration and double-bond reduction steps.
- Most of the steps in this process occur with the carboxylic acid activated as a coenzyme A thioester.
- The enzyme catalyzes three steps in this pathway, also acting on (3R,4R)-3,4-dihydroxy-3,4-dihydrobenzoyl-CoA and (5S)-5-hydroxycyclohex-1-ene-1-carbonyl-CoA.
